EC 1.7.2.6: hydroxylamine dehydrogenase (BRENDA) (part 3 of 3)

Protein in Nitrososphaera viennensis: nirK (A0A060HKX3) (cf. EC 1.7.2.1) [Kobayashi 2018]
Substrates and products in Nitrososphaera viennensis: hydroxylamine + O2 -> nitrite + H2O [Kobayashi 2018]; enzyme catalyzes the reduction of NO2- to NO, the oxidation of hydroxylamine (NH2OH) to NO, reaction of EC 1.7.2.6, and the production of N2O from NH2OH and NO2 [Kobayashi 2018]
Metals and ions in Nitrososphaera viennensis: copper (2.9 atoms per subunit) [Kobayashi 2018]
KM in Nitrososphaera viennensis: 0.097 mM for hydroxylamine (pH 7.5, 30°C) [Kobayashi 2018]
kcat in Nitrososphaera viennensis: 0.039 s-1 for hydroxylamine (pH 7.5, 30°C) [Kobayashi 2018]
Names used in Nitrososphaera viennensis: NirK [Kobayashi 2018]

Protein in Candidatus Kuenenia stuttgartiensis KSU-1: studied in [Irisa 2014]
Natural substrates and products in Candidatus Kuenenia stuttgartiensis KSU-1: hydroxylamine + H2O + 4 ferricytochrome c <=> nitrite + 4 ferrocytochrome c + 5 H+ (via NO as intermediate) [Irisa 2014]
Substrates and products in Candidatus Kuenenia stuttgartiensis KSU-1: hydroxylamine + H2O + benzylviologen -> NO + reduced benzylviologen + 2 H+ [Irisa 2014]; hydroxylamine + H2O + methylviologen -> NO + reduced methylviologen + 2 H+ [Irisa 2014]; enzyme HAO can catalyze the interconversion of NO and NH2OH. The enzyme catalyzes a three-electron oxidation of NH2OH to NO using bovine cytochrome c as an oxidant. Strain KSU-1 catalyzes the reduction of NO with reduced benzyl viologen (BVred) and the NO-releasing reagent hydroxy-2-oxo-3-(N-methyl-3-amino-propyl)-3-methyl-1-triazene, i.e. NOC 7. Substrate specificity of strain KSU-1 enzyme HAO, overview [Irisa 2014]; NO + ferrocytochrome c + 2 H+ <=> hydroxylamine + H2O + ferricytochrome c [Irisa 2014]

Protein in Alcaligenes faecalis NR: studied in [Zhao 2019]
Substrates and products in Alcaligenes faecalis NR: hydroxylamine + H2O + 2,6-dichlorophenolindophenol -> nitric oxide + reduced 2,6-dichlorophenolindophenol + H+ (very low activity) [Zhao 2019]; hydroxylamine + H2O + ferricyanide -> nitric oxide + ferrocyanide + H+ (best electron acceptor) [Zhao 2019]; hydroxylamine + H2O + horse heart cytochrome c -> nitric oxide + reduced horse heart cytochrome c + H+ (very low activity) [Zhao 2019]; hydroxylamine + H2O + NAD+ -> nitric oxide + NADH + H+ (very low activity) [Zhao 2019]; hydroxylamine + H2O + phenazine methosulfate -> nitric oxide + reduced phenazine methosulfate + H+ (very low activity, in the presence of 3-(4,5-dimethylthiazol-2-yl)-2,5-diphenyltetrazolium bromide) [Zhao 2019]

Protein in Nitrosococcus oceani ATCC 19707: studied in [Nishigaya 2016]
Natural substrates and products in Nitrosococcus oceani ATCC 19707: hydroxylamine + H2O + 4 ferricytochrome c -> nitrite + 4 ferrocytochrome c + 5 H+ [Nishigaya 2016]
Substrates and products in Nitrosococcus oceani ATCC 19707: hydroxylamine + H2O + 4 ferricytochrome c -> nitrite + 4 ferrocytochrome c + 5 H+ (usage of horse heart cytochrome c) [Nishigaya 2016]; optimization of HAO activity assay method, evaluation, overview [Nishigaya 2016]

Protein in Nitrosomonas europaea Schmidt: studied in [Hooper 1979, Hendrich 1994]
Substrates and products in Nitrosomonas europaea Schmidt: hydroxylamine + ferricytochrome c + H2O -> nitrite + ferrocytochrome c + H+ [Hooper 1979, Hendrich 1994]; oxidation of hydroxylamine by the enzyme results in the production of a mixture of HNO2/HNO3 [Hooper 1979]

Protein in Nitrosococcus oceani NS58: M5DCM0 [Hozuki 2010]
Substrates and products in Nitrosococcus oceani NS58: hydroxylamine + ferricytochrome c-554 + H2O -> nitrite + ferrocytochrome c-554 + H+ [Hozuki 2010]; hydroxylamine + H2O + 2 ferricyanide -> nitrite + 2 ferrocyanide + 5 H+ [Hozuki 2010]

Protein in Nitrososphaera viennensis EN76: nirK (A0A060HKX3) (cf. EC 1.7.2.1) [Kobayashi 2018]
Substrates and products in Nitrososphaera viennensis EN76: hydroxylamine + O2 -> nitrite + H2O [Kobayashi 2018]; enzyme catalyzes the reduction of NO2- to NO, the oxidation of hydroxylamine (NH2OH) to NO, reaction of EC 1.7.2.6, and the production of N2O from NH2OH and NO2 [Kobayashi 2018]

Protein in Nitrosomonas europaea ATCC 19178: studied in [Hommes 1996]
Natural substrates and products in Nitrosomonas europaea ATCC 19178: hydroxylamine + ferricytochrome c554 + H2O -> nitrite + ferrocytochrome c554 + H+ [Hommes 1996]

Protein in Nitrosomonas sp. ENI-11: studied in [Yamagata 2000, Hirota 2006]
Substrates and products in Nitrosomonas sp. ENI-11: hydroxylamine + phenazine methosulfate -> nitrite + ? [Yamagata 2000]

Protein in Nitrosomonas communis YNSRA: studied in [Tokuyama 2004]
Substrates and products in Nitrosomonas communis YNSRA: hydroxylamine + ferricytochrome c + H2O -> nitrite + ferrocytochrome c + H+ [Tokuyama 2004]

Protein in Methylacidiphilum fumariolicum SolV: studied in [Versantvoort 2020]
Substrates and products in Methylacidiphilum fumariolicum SolV: hydroxylamine + 3 bovine ferricytochrome c -> nitric oxide + 3 bovine ferrocytochrome c + 3 H+ [Versantvoort 2020]

Organism in Pseudomonas putida: gene cloned and expressed in [Tatsuaki 1988]

Protein in Nitrosomonas europaea ENI-11: studied in [Yamagata 2000]

References:
[Tatsuaki 1988] Tatsuaki, T.; Yusuke, T.; Reiji, T. Cloning and expression of the hydroxylamine oxidase gene of Nitrosomonas europaea in Pseudomonas putida (1988), Hakko Kogaku Kaishi, 66, 103-107.
[Hooper 1979] Hooper, A.B.; Terry, K.R. Hydroxylamine oxidoreductase of Nitrosomonas. Production of nitric oxide from hydroxylamine (1979), Biochim. Biophys. Acta, 571, 12-20.
[Hommes 1996] Hommes, N.G.; Sayavedra-Soto, L.A.; Arp, D.J. Mutagenesis of hydroxylamine oxidoreductase in Nitrosomonas europaea by transformation and recombination (1996), J. Bacteriol., 178, 3710-3714.
[Yamagata 2000] Yamagata, A.; Hirota, R.; Kato, J.; Kuroda, A.; Ikeda, T.; Takiguchi, N.; Ohtake, H. Mutational analysis of the multicopy hao gene coding for hydroxylamine oxidoreductase in Nitrosomonas sp. strain ENI-11 (2000), Biosci. Biotechnol. Biochem., 64, 1754-1757.
[Tokuyama 2004] Tokuyama, T.; Mine, A.; Kamiyama, K.; Yabe, R.; Satoh, K.; Matsumoto, H.; Takahashi, R.; Itonaga, K. Nitrosomonas communis strain YNSRA, an ammonia-oxidizing bacterium, isolated from the reed rhizoplane in an aquaponics plant (2004), J. Biosci. Bioeng., 98, 309-312.
[Hirota 2006] Hirota, R.; Kuroda, A.; Ikeda, T.; Takiguchi, N.; Ohtake, H.; Kato, J. Transcriptional analysis of the multicopy hao gene coding for hydroxylamine oxidoreductase in Nitrosomonas sp. strain ENI-11 (2006), Biosci. Biotechnol. Biochem., 70, 1875-1881.
[Hendrich 1994] Hendrich, M.; Logan, M.; Andersson, K.; Arciero, D.; Lipscomb, J.; Hooper, A. The active site of hydroxylamine oxidoreductase from Nitrosomonas: Evidence for a new metal cluster in enzymes (1994), J. Am. Chem. Soc., 116, 11961-11968.
[Hozuki 2010] Hozuki, T.; Ohtsuka, T.; Arai, K.; Yoshimatsu, K.; Tanaka, S.; Fujiwara, T. Effect of salinity on hydroxylamine oxidation in a marine ammonia-oxidizing gammaproteobacterium, Nitrosococcus oceani strain NS58: molecular and catalytic properties of tetraheme cytochrome c-554 (2010), Microbes Environ., 25, 95-102.
[Nishigaya 2016] Nishigaya, Y.; Fujimoto, Z.; Yamazaki, T. Optimized inhibition assays reveal different inhibitory responses of hydroxylamine oxidoreductases from beta- and gamma-proteobacterial ammonium-oxidizing bacteria (2016), Biochem. Biophys. Res. Commun., 476, 127-133 .
[Irisa 2014] Irisa, T.; Hira, D.; Furukawa, K.; Fujii, T. Reduction of nitric oxide catalyzed by hydroxylamine oxidoreductase from an anammox bacterium (2014), J. Biosci. Bioeng., 118, 616-621 .
[Versantvoort 2020] Versantvoort, W.; Pol, A.; Jetten, M.; van Niftrik, L.; Reimann, J.; Kartal, B.; Op den Camp, H. Multiheme hydroxylamine oxidoreductases produce NO during ammonia oxidation in methanotrophs (2020), Proc. Natl. Acad. Sci. USA, 117, 24459-24463 .
[Zhao 2019] Zhao, B.; Ran, X.C.; An, Q.; Huang, Y.S.; Lv, Q.H.; Dan, Q. N2O production from hydroxylamine oxidation and corresponding hydroxylamine oxidoreductase involved in a heterotrophic nitrifier A. faecalis strain NR (2019), Bioprocess Biosyst. Eng., 42, 1983-1992 .
[Kobayashi 2018] Kobayashi, S.; Hira, D.; Yoshida, K.; Toyofuku, M.; Shida, Y.; Ogasawara, W.; Yamaguchi, T.; Araki, N.; Oshiki, M. Nitric oxide production from nitrite reduction and hydroxylamine oxidation by copper-containing dissimilatory nitrite reductase (NirK) from the aerobic ammonia-oxidizing archaeon, Nitrososphaera viennensis (2018), Microbes Environ., 33, 428-434 .